Pcdha9 mouse PMID:34888534
GO-CAM causal activity model. Organism: Mus musculus.

Activities:
1. activity of Pcdha9 [mutant phenotype: PMID 34888534]
   is causally upstream of or within aorta development [mutant phenotype: PMID 34888534]
2. activity of Pcdha9 [mutant phenotype: PMID 34888534]
   is causally upstream of or within heart development [mutant phenotype: PMID 34888534]
3. activity of Pcdha9 [mutant phenotype: PMID 34888534]
   is causally upstream of or within heart valve development [mutant phenotype: PMID 34888534]
4. activity of Pcdha9 [direct assay: PMID 34888534]
   occurs in: aortic smooth muscle cell [PMID 34888534]
5. activity of Pcdha9 [direct assay: PMID 34888534]
   occurs in: cell-cell contact zone [PMID 34888534]
6. activity of Pcdha9 [direct assay: PMID 34888534]
   occurs in: endocardial cushion cell [PMID 34888534]
7. activity of Pcdha9 [mutant phenotype: PMID 34888534]
   is causally upstream of or within gene expression [mutant phenotype: PMID 34888534]

Gene products: Pcdha9